Protoheme biosynthesis in Salmonella paratyphi A (strain AKU_12601)

Class: Porphyrin-containing compound metabolism

Sub-pathway: protoheme from protoporphyrin-IX
Step 1 of 1: Ferrochelatase, gene hemH (SSPA2076), UniProt B5BD43, EC 4.98.1.1
  heme b + 2 H(+) = protoporphyrin IX + Fe(2+) [RHEA:22584]
  Location: Cytoplasm
  Function: Catalyzes the ferrous insertion into protoporphyrin IX.
  Evidence for the pathway: by sequence model
